# Iodine peroxidase (Eosinophil peroxidase, epx, UniProt A0A0R4IWN1)

Organism: not recorded

## Reactions catalysed
Iodine + L-Tyrosine => Iodotyrosine + I(-)
Iodotyrosine + 3,5-Diiodo-L-tyrosine + Hydrogen peroxide => Liothyronine + 2-Aminoacrylic acid + 2 Water
Hydrogen peroxide + 2 3,5-Diiodo-L-tyrosine => Thyroxine + 2 Water + 2-Aminoacrylic acid
Liothyronine + 2-Aminoacrylic acid + 2 Water => Iodotyrosine + 3,5-Diiodo-L-tyrosine + Hydrogen peroxide
Iodotyrosine + Iodine => I(-) + 3,5-Diiodo-L-tyrosine